Zymosterol biosynthesis in Arabidopsis thaliana (Mouse-ear cress)

Class: Steroid biosynthesis

Sub-pathway: zymosterol from lanosterol
Step 2 of 6: Delta(14)-sterol reductase, gene FK (At3g52940), UniProt Q9LDR4, EC 1.3.1.70
  4,4-dimethyl-5alpha-cholesta-8,14,24-trien-3beta-ol + NADPH + H(+) => 4,4-dimethyl-5alpha-cholesta-8,24-dien-3beta-ol + NADP(+) [RHEA:18561] PMID:10859166, PMID:10859167
  Location: Membrane; Multi-pass membrane protein
Step 4 of 6: 3beta-hydroxysteroid-dehydrogenase/decarboxylase isoform 1, gene 3BETAHSD/D1 (At1g47290), UniProt Q9FX01, EC 1.1.1.418
  a 3beta-hydroxysteroid-4alpha-carboxylate + NAD(+) = a 3-oxosteroid + CO2 + NADH [RHEA:34775] PMID:16835224, PMID:19218365
  4alpha-carboxy-4beta,14alpha-dimethyl-9beta,19-cyclo-5alpha-ergost-24(24(1))-en-3beta-ol + NAD(+) = cycloeucalenone + CO2 + NADH [RHEA:59016] PMID:16835224, PMID:19218365
  Location: Endoplasmic reticulum membrane; Multi-pass membrane protein
  Evidence for the pathway: experimental (PMID:16835224)
Step 4 of 6: 3beta-hydroxysteroid-dehydrogenase/decarboxylase isoform 2, gene 3BETAHSD/D2 (At2g26260), UniProt Q67ZE1, EC 1.1.1.418
  a 3beta-hydroxysteroid-4alpha-carboxylate + NAD(+) = a 3-oxosteroid + CO2 + NADH [RHEA:34775] PMID:16835224
  4alpha-carboxy-4beta,14alpha-dimethyl-9beta,19-cyclo-5alpha-ergost-24(24(1))-en-3beta-ol + NAD(+) = cycloeucalenone + CO2 + NADH [RHEA:59016] PMID:16835224
  Location: Endoplasmic reticulum membrane; Multi-pass membrane protein
  Evidence for the pathway: experimental (PMID:16835224)
Step 4 of 6: 3beta-hydroxysteroid-dehydrogenase/decarboxylase isoform 3, gene 3BETAHSD/D3 (At2g43420), UniProt A9X4U2, EC 1.1.1.170
  a 3beta-hydroxysteroid-4alpha-carboxylate + NADP(+) = a 3-oxosteroid + CO2 + NADPH [RHEA:34771]
  a 3beta-hydroxysteroid-4alpha-carboxylate + NAD(+) = a 3-oxosteroid + CO2 + NADH [RHEA:34775]
  Location: Endoplasmic reticulum membrane; Multi-pass membrane protein
